Pathway figure: CD4+ T cells in SLE exhibit overactive glucose metabolism
Paper: Human Umbilical Cord Mesenchymal Stem Cells Modulate Cytokine Secretion of CD4+ T Cell in Systemic Lupus Erythematosus by Inhibiting HSP90AA1 in the Glucose‐Activated PI3K‐AKT Pathway. Lu Jin, et al. Immun Inflamm Dis. 2025 Aug;13(8). PMC12344575, F14
Possible Homo sapiens genes, matched automatically to the figure's text: HSP90AA1, CD4, MSC

Caption: CD4+ T cells in SLE exhibit overactive glucose metabolism. Treatment with hUC‐MSCs effectively inhibits pro‐inflammatory milieu to promote disease remission by decreasing the expression of HSP90AA1 in the PI3K‐AKT pathway induced by CD4+ T cell glucose metabolic activation
